MNXR167240: reaction in the MetaNetX namespace

Reaction: NADH + H(+) + D-ribono-1,4-lactone = D-ribose + NAD(+)
Mass and charge balanced.
Compounds:
- NADH (MNXM10; chebi:57945), C21H27N7O14P2, charge -2, SMILES NC(=O)C1=CN([C@@H]2O[C@H](COP(=O)([O-])OP(=O)([O-])OC[C@H]3O[C@@H](N4C=NC5=C4N=CN=C5N)[C@H](O)[C@@H]3O)[C@@H](O)[C@H]2O)C=CC1
- H(+) (MNXM1; mnx:PROTON), H, charge 1, SMILES [H+]
- D-ribono-1,4-lactone (MNXM48597; chebi:74168), C5H8O5, charge 0, SMILES O=C1O[C@H](CO)[C@@H](O)[C@H]1O
- D-ribose (MNXM1108051; chebi:47013), C5H10O5, charge 0, SMILES OC[C@H]1OC(O)[C@H](O)[C@@H]1O
- NAD(+) (MNXM8; chebi:57540), C21H26N7O14P2, charge -1, SMILES NC(=O)C1=CC=C[N+]([C@@H]2O[C@H](COP(=O)([O-])OP(=O)([O-])OC[C@H]3O[C@@H](N4C=NC5=C4N=CN=C5N)[C@H](O)[C@@H]3O)[C@@H](O)[C@H]2O)=C1

The same reaction in each source database:
- Rhea 36959: D-ribono-1,4-lactone + NADH + H(+) = D-ribose + NAD(+)
